Regulated entity: ATP6V0D1
Type: protein
Organism: Homo sapiens
Identifier: P61421
Protein name: V-type proton ATPase subunit d 1

Curated causal relations that act on it:
TFE3 (Transcription factor E3) increases the expression of ATP6V0D1 by transcriptional regulation (indirect).
  Evidence (PMID 24448649): Overexpression of TFE3 in ARPE-19 cells increased the mRNA abundance of 16 of the 17 genes tested, including those encoding several subunits of the v-ATPase (ATP6V0B1, ATP6V0D1, ATP6V0D2, and ATP6V1C1), lysosomal transmembrane proteins (CD63, CLCN7, CLCN3, LAMP1, and MCOLN1), and lysosomal hydrolases (GAA, GBA, GLA, CTSA, CTSD, CTSF, CTSS, and HEXA) (Fig. 5A). Western blotting confirmed the increase in several lysosomal proteins including LAMP1, RagC (encoded by RRAGC), cathepsin D (encoded by CTSD), and ATP6V1C1 in TFE3-overexpressing cells (fig. S5A).